Bisphosphoglycerate mutase (gene BPGM, UniProt Q3T014, BMDBP00920, locus 4q32-q33)

Organism: Bos taurus
Type: enzyme
EC: 5.4.2.4, 5.4.2.11
General function: Carbohydrate transport and metabolism
Specific function: Plays a major role in regulating hemoglobin oxygen affinity by controlling the levels of its allosteric effector 2,3-bisphosphoglycerate (2,3-BPG). Also exhibits mutase (EC 5.4.2.11) activity.

Reactions
Glyceric acid 1,3-biphosphate <=> 2,3-Diphosphoglyceric acid

Associated metabolites
2-Phosphoglyceric acid; 3-Phosphoglyceric acid; Glyceric acid 1,3-biphosphate; 2,3-Diphosphoglyceric acid; 2-Phospho-D-glyceric acid

Pathways
Gluconeogenesis (SMP0087223); Glycolysis (SMP0087222)